Reaction: (E)-(indol-3-yl)acetaldehyde oxime (MNXM1364301) + glutathione (MNXM490899) + Reduced flavin (MNXM728242) + O2 (MNXM735438) = (Z)-1-(glutathion-S-yl)-N-hydroxy-2-(1H-indol-3-yl)ethan-1-imine (MNXM1365503) + Flavin (MNXM729101) + 2 H2O (WATER)
Not balanced or not checked.

The same reaction in each source database:
- ModelSEED: O2 + GSH + 3-Indoleacetaldoxime + Reduced flavin = 2 H2O + H+ + Flavin + indole-3-acetohydroximoyl-glutathione

Names: aromatic aldoxime N-monooxygenase
EC numbers: 1.14.14.45 (aromatic aldoxime N-monooxygenase)
Source identifiers: ModelSEED rxn43049
MetaNetX MNXR184935
